Reaction: 2,5-diaminopyrimidine nucleoside triphosphate mutase
KEGG reaction R05048

Equation
2,5-Diaminopyrimidine nucleoside triphosphate <=> 2,5-Diamino-6-(5'-triphosphoryl-3',4'-trihydroxy-2'-oxopentyl)-amino-4-oxopyrimidine

Compounds
2,5-Diaminopyrimidine nucleoside triphosphate (C05923, C9H18N5O14P3)
2,5-Diamino-6-(5'-triphosphoryl-3',4'-trihydroxy-2'-oxopentyl)-amino-4-oxopyrimidine (C06148, C9H18N5O14P3)

Substrate-product pairs
2,5-Diaminopyrimidine nucleoside triphosphate / 2,5-Diamino-6-(5'-triphosphoryl-3',4'-trihydroxy-2'-oxopentyl)-amino-4-oxopyrimidine (RC00945)

Pathways
Folate biosynthesis (map00790)
Metabolic pathways (map01100)

Modules
Tetrahydrofolate biosynthesis, GTP => THF (M00126)
Tetrahydrofolate biosynthesis, mediated by PTPS, GTP => THF (M00841)
Tetrahydrobiopterin biosynthesis, GTP => BH4 (M00842)
L-threo-Tetrahydrobiopterin biosynthesis, GTP => L-threo-BH4 (M00843)

Enzymes
GTP cyclohydrolase I (EC 3.5.4.16)

Orthologs
GTP cyclohydrolase IA (GCH1, folE, K01495): human GCH1; budding yeast FOL2; Arabidopsis AT3G07270; E. coli folE
GTP cyclohydrolase IB (folE2, K09007)
GTP cyclohydrolase I (K22391)

Comment
the third step of four-step reaction (see R00424, R00428+R05046+R05048+R04639)
maybe spontaneous (Amadori rearrangement)
following after R05046
subsequently R04639
